10-hydroxydihydrosanguinarine 10-O-methyltransferase
Rhea reaction RHEA:18541

Enzyme classification: EC 2.1.1.119, 10-hydroxydihydrosanguinarine 10-O-methyltransferase
Equation: 10-hydroxydihydrosanguinarine + S-adenosyl-L-methionine = dihydrochelirubine + S-adenosyl-L-homocysteine + H(+)
Left side:
- 10-hydroxydihydrosanguinarine: CHEBI:15878; formula C20H15NO5, charge 0; SMILES CN1Cc2c3c(cc(O)c2-c2ccc4cc5c(cc4c21)OCO5)OCO3
- S-adenosyl-L-methionine [S-adenosyl-L-methionine zwitterion]: CHEBI:59789; formula C15H23N6O5S, charge 1; SMILES C[S+](CC[C@H]([NH3+])C(=O)[O-])C[C@H]1O[C@@H](n2cnc3c(N)ncnc32)[C@H](O)[C@@H]1O
Right side:
- dihydrochelirubine: CHEBI:17789; formula C21H17NO5, charge 0; SMILES COc1cc2c(c3c1-c1ccc4cc5c(cc4c1N(C)C3)OCO5)OCO2
- S-adenosyl-L-homocysteine [S-adenosyl-L-homocysteine zwitterion]: CHEBI:57856; formula C14H20N6O5S, charge 0; SMILES Nc1ncnc2c1ncn2[C@@H]1O[C@H](CSCC[C@H]([NH3+])C(=O)[O-])[C@@H](O)[C@H]1O
- H(+) [hydron]: CHEBI:15378; formula H, charge 1; SMILES [H+]
Reaction SMILES (left to right): CN1CC2=C3OCOC3=CC(O)=C2C2=C1C1=C/C3=C(\C=C/1C=C2)OCO3.C[S+](CC[C@H]([NH3+])C(=O)[O-])C[C@H]1O[C@@H](N2C=NC3=C2N=CN=C3N)[C@H](O)[C@@H]1O>>CO/C1=C/C2=C(OCO2)C2=C1C1=C(C3=C/C4=C(\C=C/3C=C1)OCO4)N(C)C2.NC1=NC=NC2=C1N=CN2[C@@H]1O[C@H](CSCC[C@H]([NH3+])C(=O)[O-])[C@@H](O)[C@H]1O.[H+]
Status: approved, chemically balanced.
Gene Ontology function: GO:0030779 10-hydroxydihydrosanguinarine 10-O-methyltransferase activity
Cross-references: MetaCyc 2.1.1.119-RXN; KEGG R04707
Comment: Published in: De-Eknamkul, W., Tanahashi, T. and Zenk, M.H. Enzymic 10-hydroxylation and 10-O-methylation of dihydrosanguinarine in dihydrochelirubine formation by Eschscholtzia. Phytochemistry 31 (1992) 2713–2717.
